Gibberellin A7 (cpd08665) in ModelSEED biochemistry

formula C19H21O5, charge -1, mass 329.0; SMILES C=C1C[C@]23C[C@H]1CC[C@H]2[C@@]12C=C[C@H](O)[C@](C)(C(=O)O1)[C@H]2[C@@H]3C(=O)[O-]; InChIKey SEEGHKWOBVVBTQ-UKJRIFTCSA-M

Synonyms: GA7

KEGG C11867; MetaCyc CPD-6975

Formed in:
- 2,3-Dehydro-gibberellin A9 => Gibberellin A7 (rxn04223, EC 1.14.11.-)
- Gibberellin A4 <=> 2 H+ + Gibberellin A7 (rxn04468)
- O2 + Gibberellin A4 + Donor-H2 <=> 2 H2O + Gibberellin A7 + Acceptor (rxn24331, EC 1.3.3.-)
Consumed in:
- Gibberellin A7 <=> Gibberellin (rxn04469)
- NADPH + O2 + H+ + Gibberellin A7 => H2O + NADP + Gibberellin (rxn24333, EC 1.14.11.-)
- O2 + Gibberellin A7 + Reduced flavin <=> H2O + H+ + Gibberellin + Flavin (rxn45435)